Pathway figure: A proposed model of BR-, auxin-, and HD-ZipIII genes-dependent pathways for gynoecium development
Paper: Anatomy and transcript profiling of gynoecium development in female sterile Brassica napus mediated by one alien chromosome from Orychophragmus violaceus. Wen-qin Fu, et al. BMC Genomics. 2014;15:61-61. PMC3930543, F7
Automatic matches of the figure's words to Homo sapiens gene names (unchecked): SIGLEC12, AGXT, EVC, PIN1, NDC80, PTPN11

Caption: A proposed model of BR-, auxin-, and HD-ZipIII genes-dependent pathways for gynoecium development. All genes displayed in this figure correspond to DEGs in this study, other related genes without difference are not showed here. Genes with green color are down-regulated and those with red color are up-regulated in S1 pistils. Different colors of rectangle represent different pathway or factors, purple: BRs synthesis and metabolism, dark blue: polar auxin transport, light blue: HD-ZipIII genes, deep yellow: other related genes. Arrows and bars indicate positive and negative regulatory interactions, respectively. BRs: Brassinosteroids. This figure also includes the information from other sources [,,].
